Relations of Homo sapiens MIR590 in Comparative Toxicogenomics Database, through Pathway Commons
This database curates links between chemicals and genes. Its gene-to-gene pairs are inferred by rule, often only because both genes are linked to the same chemical, so the cited papers may not show a direct effect.

MIR590 changes the state of JUN [PMID 33677747].
MIR590 controls expression of BAX [PMID 33677747]; DDIT3 [PMID 33677747]; HMGCR [PMID 33677747]; HSPA5 [PMID 33677747]; LDLR [PMID 33677747]; SCAP [PMID 33677747]; SREBF2 [PMID 33677747]; TLR4 [PMID 33677747]; UBE2I [PMID 33677747].
MIR590 is affected by (-)-citrinin [PMID 30428381]; 2,3,7,8-tetrachlorodibenzodioxine [PMID 30096437]; Arsenic [PMID 30114287]; N-methyl-4-phenylpyridinium [PMID 27064872]; Resveratrol [PMID 25605016]; bisphenol A [PMID 36828454]; butanal [PMID 26079696]; cadmium dichloride [PMID 20145152]; formaldehyde [PMID 21147603]; lipopolysaccharide [PMID 33677747]; methamidophos [PMID 30602960]; ochratoxin A [PMID 30428381]; progesterone [PMID 22950660]; rifampicin [PMID 24552687]; sodium arsenite [PMID 34032870]; taurocholic acid [PMID 28851649].